Reaction: 3-dehydro-L-gulonate 6-phosphate + H(+) + ADP = ATP + 3-dehydro-L-gulonate
Mass and charge balanced.

The same reaction in each source database:
- BiGG: 3-keto-L-gulonate-6-phosphate + ADP C10H12N5O10P2 + H+ = 3-Dehydro-L-gulonate + ATP C10H12N5O13P3
- KEGG: 3-Dehydro-L-gulonate + ATP <=> 3-Dehydro-L-gulonate 6-phosphate + ADP
- MetaCyc: 3-dehydro-L-gulonate + ATP => H+ + 3-dehydro-L-gulonate 6-phosphate + ADP
- Rhea: 3-dehydro-L-gulonate + ATP = 3-dehydro-L-gulonate 6-phosphate + ADP + H(+)
- ModelSEED: ATP + 3-Dehydro-L-gulonate = ADP + H+ + 3-keto-L-gulonate-6-phosphate
- VMH: ATP + 3-dehydro-L-gulonate => h + ADP + 3-keto-L-gulonate-6-phosphate

Names: 3-keto-L-gulonate kinase; ATP:3-dehydro-L-gulonate 6-phosphotransferase; R07127; L-xylulokinase
EC numbers: 2.7.1.53 (L-xylulokinase)
Source identifiers: BiGG 3KGK, KEGG R07127, MetaCyc RXN0-704, Rhea 28222, ModelSEED rxn04930, VMH 3KGK
MetaNetX MNXR94909
